A compound

Properties:
* Formula: CHNS
* Exact mass: 58.9830
* Mol weight: 59.09

Reactions:
* Thiosulfate + Cyanide ion <=> Sulfite + this compound (R01931, EC 2.8.1.1)
* this compound + 2 H2O <=> Carbonyl sulfide + Ammonia + HO- (R05780, EC 3.5.5.8)
* this compound + 2 Ferricytochrome c + H2O <=> Cyanate + Sulfur + 2 Ferrocytochrome c + H+ (R12631, EC 1.8.2.7)

This compound is Thiocyanate.
KEGG compound C01755
Also called: Thiocyanic acid

Cross-references:
* CAS: 463-56-9 302-04-5
* PubChem: 4888
* ChEBI: 29200
* PDB-CCD: SCN[PDBj]
* NIKKAJI: J402B
